gepirone
organism not stated, Comparative Toxicogenomics Database, MeSH C039979

Interactions in context:
- gepirone binds to and results in increased activity of HTR1A protein (PMID 11070179, 11220492, 2524857)
